pre-mRNA-splicing factor 38A
KEGG ortholog K12849
Symbol: PRPF38A

Pathways:
Spliceosome (map03040)

Functional classification:
KEGG Orthology (KO) > Brite Hierarchies > Protein families: genetic information processing > Spliceosome
Spliceosome > Complex B > U4/U6.U5 tri-snRNP components > U4/U6.U5 tri-snRNP related factors

Genes in model organisms:
Homo sapiens (human): PRPF38A
Mus musculus (house mouse): Prpf38a
Drosophila melanogaster (fruit fly): Prp38
Caenorhabditis elegans (nematode): prp-38
Arabidopsis thaliana (thale cress): AT2G40650
Rattus norvegicus (rat): Prpf38a
Danio rerio (zebrafish): prpf38a
Schizosaccharomyces pombe (fission yeast): prp38
Oryza sativa japonica (Japanese rice): 4346374

References:
Hegele A et al. Dynamic protein-protein interaction wiring of the human spliceosome. Mol Cell 45:567-80 (2012) doi:10.1016/j.molcel.2011.12.034
